A mathematical model

Component membrane
  values: V = -82.72 millivolt, R = 8.3143 joule per mole kelvin, T = 310 kelvin, F = 96.4867 coulomb per millimole, Cm = 100 picoF, i_stim = -2900 picoA
  d(V)/dtime = (-(i_Na + i_K1 + i_to + i_Kur_d + i_Kr + i_Ks + i_Ca + i_Cl_Ca + i_p_Ca + i_NaCa + i_NaK + i_B_Na + i_B_Ca + i_B_Cl + i_stim)) / Cm
Component fast_sodium_current
  values: g_Na = 7.8 nanoS per picoF
  i_Na = g_Na * m^3 * h * j * (V - E_Na)
  E_Na = R * T / F * ln(Na_o / Na_i)
Component fast_sodium_current_m_gate
  values: m = 0.002256
  alpha_m = 0.32 * (V + 47.13) / (1 - exp((-0.1) * (V + 47.13)))
  beta_m = 0.08 * exp(V / (-11))
  d(m)/dtime = alpha_m * (1 - m) - beta_m * m
Component fast_sodium_current_h_gate
  values: h = 0.975
  alpha_h = {0.135 * exp((V + 80) / (-6.8)) if V < -40; otherwise 0}
  beta_h = {3.56 * exp(0.079 * V) + 310000 * exp(0.35 * V) if V < -40; otherwise 1 / (0.13 * (1 + exp((V + 10.66) / (-11.1))))}
  d(h)/dtime = alpha_h * (1 - h) - beta_h * h
Component fast_sodium_current_j_gate
  values: j = 0.9843
  alpha_j = {((-127140) * exp(0.2444 * V) - 3.474e-05 * exp((-0.04391) * V)) / (1 + exp(0.311 * (V + 79.23))) * (V + 37.78) if V < -40; otherwise 0}
  beta_j = {0.1212 * exp((-0.01052) * V) / (1 + exp((-0.1378) * (V + 40.14))) if V < -40; otherwise 0.3 * exp((-2.535e-07) * V) / (1 + exp((-0.1) * (V + 32)))}
  d(j)/dtime = alpha_j * (1 - j) - beta_j * j
Component time_independent_potassium_current
  values: g_K1 = 0.15 nanoS per picoF
  i_K1 = g_K1 * (V - E_K) / (1 + exp(0.07 * (V + 80)))
  E_K = R * T / F * ln(K_o / K_i)
Component transient_outward_K_current
  values: g_to = 0.19824 nanoS per picoF
  i_to = g_to * oa^3 * oi * (V - E_K)
Component transient_outward_K_current_oa_gate
  values: oa = 0.07351
  d(oa)/dtime = (oa_infinity - oa) / tau_oa
  alpha_oa = 0.65 * (exp((V + 18) / (-8.5)) + exp((V - 16) / (-59)))^(-1)
  beta_oa = 1.2 * (2.2 + exp((V + 75) / 18))^(-1)
  tau_oa = (alpha_oa + beta_oa)^(-1)
  oa_infinity = (1 + exp((V + 0.5) / (-10.5)))^(-1 / 3)
Component transient_outward_K_current_oi_gate
  values: oi = 0.9978
  d(oi)/dtime = (oi_infinity - oi) / tau_oi
  alpha_oi = (6.2 + exp((V + 105.2) / 9.85))^(-1)
  beta_oi = (7.54 + exp((V - 8.89) / (-12.87)))^(-1)
  tau_oi = (alpha_oi + beta_oi)^(-1)
  oi_infinity = (1 + exp((V + 43.377) / 6.45))^(-1)
Component ultrarapid_delayed_rectifier_K_current
  i_Kur_d = g_Kur_d * ua^3 * ui * (V - E_K)
  g_Kur_d = 0.00855 + 0.0779 / (1 + exp((V + 11) / (-16)))
Component ultrarapid_delayed_rectifier_K_current_ua_gate
  values: ua = 0.06039
  d(ua)/dtime = (ua_infinity - ua) / tau_ua
  alpha_ua = 1.47 * (exp((V + 33.2) / (-30.63)) + exp((V - 27.6) / (-30.65)))^(-1)
  beta_ua = 0.42 * (exp((V + 26.64) / 2.49) + exp((V + 44.41) / 20.36))^(-1)
  tau_ua = (alpha_ua + beta_ua)^(-1)
  ua_infinity = (1 + exp((V + 2.81) / (-9.49)))^(-1 / 3)
Component ultrarapid_delayed_rectifier_K_current_ui_gate
  values: ui = 0.9987
  d(ui)/dtime = (ui_infinity - ui) / tau_ui
  alpha_ui = (21 + exp((V - 185) / (-28)))^(-1)
  beta_ui = exp((V - 158) / 16)
  tau_ui = (alpha_ui + beta_ui)^(-1)
  ui_infinity = (1 + exp((V - 99.45) / 27.48))^(-1)
Component rapid_delayed_rectifier_K_current
  values: g_Kr = 0.06984 nanoS per picoF
  i_Kr = g_Kr * xr * (0.07 + 0.58 / (1 + exp((V + 15) / 22.4))) * (V - E_K)
Component rapid_delayed_rectifier_K_current_xr_gate
  values: xr = 8.647e-07
  d(xr)/dtime = (xr_infinity - xr) / tau_xr
  alpha_xr = 0.04 * (V - 248) / (1 - exp((V - 248) / (-28)))
  beta_xr = 0.028 * (V + 163) / (exp((V + 163) / 21) - 1)
  tau_xr = (alpha_xr + beta_xr)^(-1)
  xr_infinity = (1 + exp((V + 7.654) / (-5.377)))^(-1)
Component slow_delayed_rectifier_K_current
  values: g_Ks = 0.0561 nanoS per picoF
  i_Ks = g_Ks * xs^2 * (V - E_K)
Component slow_delayed_rectifier_K_current_xs_gate
  values: xs = 0.01853
  d(xs)/dtime = (xs_infinity - xs) / tau_xs
  alpha_xs = 1e-05 * (V + 28.5) / (1 - exp((V + 28.5) / (-115)))
  beta_xs = 0.00023 * (V + 28.5) / (exp((V + 28.5) / 3.3) - 1)
  tau_xs = (alpha_xs + beta_xs)^(-1)
  xs_infinity = (1 + exp((V - 13) / (-12)))^(-0.5)
Component sarcolemmal_Ca_current
  values: g_Ca = 0.24 nanoS per picoF
  i_Ca = g_Ca * d * f * f_Ca * (V - 65)
Component sarcolemmal_Ca_current_d_gate
  values: d = 5.448e-06
  d(d)/dtime = (d_infinity - d) / tau_d
  d_infinity = (1 + exp((V + 10) / (-6)))^(-1)
  tau_d = (1 - exp((V + 10) / (-6.24))) / (0.035 * (V + 10) * (1 + exp((V + 10) / 6.24)))
Component sarcolemmal_Ca_current_f_gate
  values: f = 0.9999
  d(f)/dtime = (f_infinity - f) / tau_f
  f_infinity = (1 + exp((V + 24.6) / 6.2))^(-1)
  tau_f = 400 * (1 + 4.5 * exp((-0.0007) * (V - 9)^2))^(-1)
Component sarcolemmal_Ca_current_f_Ca_gate
  values: f_Ca = 0.6535, tau_f_Ca = 2 millisecond
  d(f_Ca)/dtime = (f_Ca_infinity - f_Ca) / tau_f_Ca
  f_Ca_infinity = 0.29 + 0.8 * (1 + exp((Ca_i - 0.00012) / 6e-05))^(-1)
Component Ca_activated_Cl_current
  values: g_Cl_Ca = 0.3 nanoS per picoF
  i_Cl_Ca = g_Cl_Ca * q_Ca * (V - E_Cl)
  E_Cl = R * T / F * ln(Cl_o / Cl_i)
Component Ca_activated_Cl_current_q_Ca_gate
  values: q_Ca = 0, tau_q_Ca = 2 millisecond
  q_Ca_infinity = 1 - (1 + (Fn / 1.1e-10)^3)^(-1)
Component Na_Cl_cotransporter
  values: n = 4, delta_CT_n = 87.8251, g_CT = 0.115 nanoS per picoF
  CT_NaCl = g_CT * delta_CT_n / (E_Na - E_Cl + delta_CT_n)
Component sodium_potassium_pump
  values: Km_Na_i = 10 millimolar, Km_K_o = 1.5 millimolar, i_NaK_max = 0.6 picoA
  i_NaK = i_NaK_max * f_NaK * 1 / (1 + (Km_Na_i / Na_i)^1.5) * K_o / (K_o + Km_K_o)
  f_NaK = (1 + 0.1245 * exp((-0.1) * F * V / (R * T)) + 0.0365 * sigma * exp(-F * V / (R * T)))^(-1)
  sigma = 1 / 7 * (exp(Na_o / 67.3) - 1)
Component Na_Ca_exchanger_current
  values: I_NaCa_max = 1600 picoA, K_mNa = 87.5 millimolar, K_mCa = 1.38 millimolar, K_sat = 0.1
  i_NaCa = I_NaCa_max * (exp(0.35 * F * V / (R * T)) * Na_i^3 * Ca_o - exp((-0.65) * F * V / (R * T)) * Na_o^3 * Ca_i) / ((K_mNa^3 + Na_o^3) * (K_mCa + Ca_o) * (1 + K_sat * exp((-0.65) * V * F / (R * T))))
Component background_currents
  values: g_B_Na = 0.000674 nanoS per picoF, g_B_Ca = 0.00113 nanoS per picoF, g_B_K = 0 nanoS per picoF, g_B_Cl = 0.0018 nanoS per picoF
  i_B_Na = g_B_Na * (V - E_Na)
  i_B_Ca = g_B_Ca * (V - E_Ca)
  i_B_K = g_B_K * (V - E_K)
  i_B_Cl = g_B_Cl * (V - E_Cl)
  E_Ca = R * T / (2 * F) * ln(Ca_o / Ca_i)
Component Ca_pump_current
  values: i_p_Ca_max = 0.275 picoA
  i_p_Ca = i_p_Ca_max * Ca_i / (0.0005 + Ca_i)
Component Ca_release_current_from_JSR
  values: K_rel = 30 per millisecond, V_rel = 96.48 micrometre 3
  i_rel = K_rel * u^2 * v * w * (Ca_rel - Ca_i)
  Fn = 1e-12 * V_rel * i_rel - 5e-13 * (1 / (2 * F) * i_Ca - 1 / (5 * F) * i_NaCa)
Component Ca_release_current_from_JSR_u_gate
  values: u = 0
  d(u)/dtime = (u_infinity - u) / tau_u
  tau_u = 8
  u_infinity = (1 + exp((Fn - 3.4175e-13) / (-1.367e-15)))^(-1)
Component Ca_release_current_from_JSR_v_gate
  values: v = 1
  d(v)/dtime = (v_infinity - v) / tau_v
  tau_v = 1.91 + 2.09 * (1 + exp((Fn - 3.4175e-13) / (-1.367e-15)))^(-1)
  v_infinity = 1 - (1 + exp((Fn - 6.835e-14) / (-1.367e-15)))^(-1)
Component Ca_release_current_from_JSR_w_gate
  values: w = 0.9993
  d(w)/dtime = (w_infinity - w) / tau_w
  tau_w = (6 - 6 * exp((V - 7.9) / (-5))) / ((1 + 0.3 * exp((V - 7.9) / (-5))) * (V - 7.9))
  w_infinity = 1 - (1 + exp((V - 40) / (-17)))^(-1)
Component transfer_current_from_NSR_to_JSR
  values: tau_tr = 180 millisecond
  i_tr = (Ca_up - Ca_rel) / tau_tr
Component Ca_uptake_current_by_the_NSR
  values: I_up_max = 0.005 picoA, K_up = 0.00092 millimolar
  i_up = I_up_max / (1 + K_up / Ca_i)
Component Ca_leak_current_by_the_NSR
  values: Ca_up_max = 15 millimolar
  i_up_leak = I_up_max * Ca_up / Ca_up_max
Component Ca_buffers
  values: CMDN_max = 0.045 millimolar, TRPN_max = 0.35 millimolar, CSQN_max = 10 millimolar, Ca_CMDN = 0.002347 millimolar, Ca_TRPN = 0.008933 millimolar, Ca_CSQN = 6.916 millimolar
  Ca_CMDN = 200 * Ca_i * (1 - Ca_CMDN / CMDN_max) - 0.476 * Ca_CMDN / CMDN_max
  J_Ca_CMDN = d(Ca_CMDN)/dtime
  Ca_TRPN = 78.4 * Ca_i * (1 - Ca_TRPN / TRPN_max) - 0.392 * Ca_TRPN / TRPN_max
  J_Ca_TRPN = d(Ca_TRPN)/dtime
  Ca_CSQN = 0.48 * Ca_rel * (1 - Ca_CSQN / CSQN_max) - 0.4 * Ca_CSQN / CSQN_max
  J_Ca_CSQN = d(Ca_CSQN)/dtime
Component intracellular_ion_concentrations
  values: Na_i = 13.86 millimolar, Ca_i = 0.000131 millimolar, Cl_i = 29.95 millimolar, K_i = 136.9 millimolar, Ca_rel = 1.869 millimolar, Ca_up = 1.869 millimolar, V_i = 13668 micrometre 3, V_rel = 96.48 micrometre 3, V_up = 1109.52 micrometre 3
  d(Na_i)/dtime = ((-3) * i_NaK - (3 * i_NaCa + i_B_Na + i_Na)) / (V_i * F)
  d(K_i)/dtime = (2 * i_NaK - (i_K1 + i_to + i_Kur_d + i_Kr + i_Ks + i_B_K)) / (V_i * F)
  d(Cl_i)/dtime = i_Cl_Ca / (V_i * F)
  d(Ca_i)/dtime = (2 * i_NaCa - (i_p_Ca + i_Ca + i_B_Ca)) / (2 * V_i * F) + (V_up * (i_up_leak - i_up) + i_rel * V_rel) / V_i - (TRPN_max * J_Ca_TRPN + CMDN_max * J_Ca_CMDN)
  d(Ca_up)/dtime = i_up - (i_up_leak + i_tr * V_rel / V_up)
  d(Ca_rel)/dtime = i_tr - (i_rel + 31 * J_Ca_CSQN)
Component standard_ionic_concentrations
  values: Na_o = 140 millimolar, Ca_o = 1.8 millimolar, K_o = 5.4 millimolar, Cl_o = 132 millimolar

This is Mathematical Model of a Canine Atrial Action Potential, 2002 (CellML model, repository Chaste/cellml).

Publication: PMID 11893581, PMID 12062346

This is the original unchecked version of the model imported from the previous CellML model repository, 24-Jan-2006.
Since the publishment of the DiFrancesco-Noble model of cardiac myocyte electrophysiology in 1985 several other dynamic mathematical models of the cardiac action potential have been developed. These models include equations that describe transmembrane ion channels and pumps, as well as the intracellular calcium uptake and release activity of the sarcoplasmic reticulum and changing intracellular ionic concentrations. Dynamic models are carefully constructed to accurately simulate the experimentally observed electrophysiological behaviour of cells.
Time-dependent changes (transients) in ionic concentrations and action potentials are often observed in experiments. In mathematical models, transients may represent artifacts of the equations or may reflect physiological processes. In their 2002 paper, James Kneller, Rafael J. Ramirez, Denis Charter, Marc Courtemanche and Stanley Nattel studied electrophysiological transients in an ionic model of the canine atrial action potential. Their aims were to determine whether dynamic models reach stability during sustained pacing, to investigate the ionic basis of action potential transients in the model, and to compare real physiological action potential transients with those generated by the model. Their model was based on the previously published Ramirez-Nattel-Courtemanche (RNC) model of the canine action potential (see Ramirez et al. Canine Atrial Action Potential Model, 2000, also in the CellML model repository). In this model, I Cl,Ca brings Cl- into the cell, but there is no equation to account for Cl- efflux. In their 2002 modified version of the RNC model, James Kneller, Rafael J. Ramirez, Denis Charter, Marc Courtemanche and Stanley Nattel include an inward, electroneutral Na+-Cl- cotransporter (I Na,Ca), and a constant Cl- efflux through a leakage pathway (I b,Cl) (see the figure below).
After comparing the results simulated by the model with experimental data, James Kneller, Rafael J. Ramirez, Denis Chartier, Marc Courtemanche and Stanley Nattel conclude that model action potential duration and ionic transients stabilise with appropriate stimulus current assignment. They also found that their model agrees qualitatively with experimental observations, but quantitative discrepancies highlight limitations of model simulations.
The complete original paper reference is cited below:
Time-dependent transients in an ionically based mathematical model of the canine atrial action potential James Kneller, Rafael J. Ramirez, Denis Chartier, Marc Courtemanche and Stanley Nattel, 2002, American Journal of Physiology , 282, H1437-H1451. (Full text and PDF versions of the article are available for Journal Members on the AJP website.) PubMed ID: 11893581